Pathway figure: Mechanism for inhibition of IAV infection at later stage by upregulation of miR-101 which targets mTOR
Paper: Upregulation of miR-101 during Influenza A Virus Infection Abrogates Viral Life Cycle by Targeting mTOR Pathway. Shipra Sharma, et al. Viruses. 2020 Apr;12(4):444. PMC7232138, F8
Candidate Mus musculus genes, from OCR of the figure and alias matching: ras, Mtor, Eif4e, 106821731

Caption: Schematic representation of mechanism for inhibition of IAV infection at later stage by upregulation of miR-101 which targets mTOR.
